MNXR156516: Lipopolysaccharide with a short O-antigenconsisting of 15 repeat unitsgroup O:42 export

Reaction: Periplasmic lipopolysaccharide group O:42 with a short O antigen polysaccharide [side 1] = Periplasmic lipopolysaccharide group O:42 with a short O antigen polysaccharide [side 2]
Mass and charge balanced. Transport between compartments.
Compounds:
- Periplasmic lipopolysaccharide group O:42 with a short O antigen polysaccharide (MNXM1092130; biggM:LPS42_ST)

The same reaction in each source database:
- BiGG EX_LPS42_ST_e (Lipopolysaccharide with a short O-antigenconsisting of 15 repeat unitsgroup O:42 export): Periplasmic lipopolysaccharide group O:42 with a short O antigen polysaccharide [model boundary] = Periplasmic lipopolysaccharide group O:42 with a short O antigen polysaccharide [extracellular]
- BiGG LPS42TST (Lipopolysaccharide with a short O-antigen consisting of 15 repeat units group O:42 lpt translocase via ATP binding cassette): Periplasmic lipopolysaccharide group O:42 with a short O antigen polysaccharide [extracellular] = Periplasmic lipopolysaccharide group O:42 with a short O antigen polysaccharide [periplasm]
